MNXR185705: reaction in the MetaNetX namespace

Reaction: 12a-deshydroxy-desmethylanthrotainin (MNXM1368211) + ACP (MNXM740696) = a 4-(3-acetyl-2,5,7,10-tetrahydroxy-4-oxo-3-hydroanthracen-2-yl)-3-oxobutanamyl-[acp] (MNXM147812)
Not balanced or not checked.
Compounds:
- 12a-deshydroxy-desmethylanthrotainin (MNXM1368211; seedM:cpd35240), C19H14NO8, charge -1, SMILES NC(=O)C1=C([O-])C2C(=O)C3=C(C=C4C=C(O)C=C(O)C4=C3O)C[C@@]2(O)CC1=O
- ACP (MNXM740696; seedM:cpd11493)
- a 4-(3-acetyl-2,5,7,10-tetrahydroxy-4-oxo-3-hydroanthracen-2-yl)-3-oxobutanamyl-[acp] (MNXM147812; metacycM:CPD-17877), C33H40N4O16PS*2, charge -1, SMILES [*]N[C@@H](COP(=O)([O-])OCC(C)(C)[C@@H](O)C(=O)NCCC(=O)NCCSC(=O)C1C(=O)C2=C(O)C3=C(O)C=C(O)C=C3C=C2C[C@@]1(O)CC(=O)CC(N)=O)C([*])=O

The same reaction in each source database:
- ModelSEED rxn44403: CPD-17877 = H+ + ACP + 12a-deshydroxy-desmethylanthrotainin
